Epidermolysis Bullosa Dystrophica, Autosomal Recessive, Localisata Variant
Organism: Homo sapiens
Source: DisGeNet, disease

Members (2):
1. COL7A1, MMP1